Target: CPSF4
Organism: Homo sapiens
Identifier: O95639
Protein name: Cleavage and polyadenylation specificity factor subunit 4

Regulation collected from pathway and interaction resources:
1. MARK3 (MAP/microtubule affinity-regulating kinase 3) acts on CPSF4 [HPRD, PhosphoPoint, SPIKE; PMID 16169070]
2. Signalling regulators without a cited paper, each activates CPSF4: CSTF1, CSTF2, CSTF3, PABPN1 [Wang]
3. Binding partners, no direction known: FIP1L1 [HINT, HPRD, IntAct, SPIKE; PMID 14749727, 26496610, 33122294, 33961781, 36073787, 16189514]; SLC12A9 [HPRD, SPIKE; PMID 11060040, 16189514]

Intercellular roles and location: intracellular